# Ferroptosis
KEGG reference pathway map04216
Class: Cellular Processes > Cell growth and death

Ferroptosis is a regulated form of cell death and characterized by a production of reactive oxygen species (ROS) from accumulated iron and lipid peroxidation. It can be induced by experimental compounds (e.g.,erastin, RSL3) or clinical drugs(e.g., sulfasalazine, sorafenib) in cancer cell and certain normal cells. It is involved in multiple physiological and pathological processes, such as cancer cell death, neurodegenerative disease, tissue damage and acute renal failure.

[Interactions and regulation]
- Erastin inhibits the complex of SLC7A11 + SLC3A2.
- Sorafenib (USAN/INN) inhibits the complex of SLC7A11 + SLC3A2.
- L-Glutamate inhibits the complex of SLC7A11 + SLC3A2.
- Sulfasalazine (USP/INN) inhibits the complex of SLC7A11 + SLC3A2.
- SLC3A2 binds SLC7A11.
- TP53 represses expression of SLC7A11.
- RSL3 inhibits GPX4.
- 1-Octadecanoyl-2-(15S-hydroperoxy-5Z,8Z,11Z,13E-eicosatetraenoyl)-sn-glycero-3-phosphoethanolamine activates Hydroxyl radical/Hydrogen peroxide.
- Fe3+ binds TF.
- TF binds TFRC.
- TFRC binds TF.
- Ubiquinone-10 inhibits Hydroxyl radical/Hydrogen peroxide.
- PCBP2 binds Fe2+.
- VDAC2/VDAC3 indirectly activates Hydroxyl radical/Hydrogen peroxide.
- CYBB indirectly activates Hydroxyl radical/Hydrogen peroxide.
- Fe2+ binds FTMT.
- Fe3+ binds FTH1/FTL.
- NCOA4 binds FTH1/FTL.

[Orthologs on the map]
- arachidonate 15-lipoxygenase (ALOX15, K00460) [EC 1.13.11.33]: human ALOX15
- heme oxygenase 1 (HMOX1, K00510) [EC 1.14.14.18]: human HMOX1, HMOX2
- ferritin heavy chain (FTH1, K00522) [EC 1.16.3.1]: human FTH1, FTMT
- diamine N-acetyltransferase (speG, SAT, K00657) [EC 2.3.1.57]: human SAT2, SAT1; E. coli speG
- long-chain-fatty-acid---CoA ligase (ACSL, fadD, K01897) [EC 6.2.1.3]: human ACSL1, ACSL3, ACSL4, ACSL6, ACSL5; budding yeast FAA2, FAA3, FAA4, FAA1; E. coli fadD
- tumor protein p53 (TP53, P53, K04451): human TP53
- phospholipid-hydroperoxide glutathione peroxidase (GPX4, K05361) [EC 1.11.1.12]: human GPX4
- prion protein (PRNP, PrP, K05634): human PRNP
- transferrin receptor (TFRC, CD71, K06503): human TFRC
- solute carrier family 3, member 2 (SLC3A2, MDU1, K06519): human SLC3A2
- ubiquitin-like modifier-activating enzyme ATG7 (ATG7, K08337): human ATG7; budding yeast ATG7
- autophagy-related protein 5 (ATG5, K08339): human ATG5; budding yeast ATG5
- nuclear receptor coactivator 4 (NCOA4, PTC3, K09289): human NCOA4
- metalloreductase STEAP3 (STEAP3, TSAP6, K10142) [EC 1.16.1.-]: human STEAP3
- microtubule-associated protein 1 light chain (MAP1LC, K10435): human MAP1LC3BP1, MAP1LC3C, MAP1LC3B2, MAP1LC3B, MAP1LC3A
- glutamate---cysteine ligase catalytic subunit (GCLC, K11204) [EC 6.3.2.2]: human GCLC; budding yeast GSH1
- glutamate---cysteine ligase regulatory subunit (GCLM, K11205): human GCLM
- poly(rC)-binding protein 1 (PCBP1, K12889): human PCBP1
- poly(rC)-binding protein 2 (PCBP2, K13162): human PCBP2
- lysophospholipid acyltransferase 5 (LPCAT3, MBOAT5, K13515) [EC 2.3.1.23, 2.3.1.-]: human LPCAT3
- ceruloplasmin (CP, K13624) [EC 1.16.3.1]: human CP
- ferritin light chain (FTL, K13625): human FTL
- solute carrier family 7 (L-type amino acid transporter), member 11 (SLC7A11, K13869): human SLC7A11
- solute carrier family 40 (iron-regulated transporter), member 1 (SLC40A1, FPN1, K14685): human SLC40A1
- solute carrier family 39 (zinc transporter), member 8 (SLC39A8, ZIP8, K14714): human SLC39A8
- solute carrier family 39 (zinc transporter), member 14 (SLC39A14, ZIP14, K14720): human SLC39A14
- transferrin (TF, K14736): human TF
- voltage-dependent anion channel protein 2 (VDAC2, K15040): human VDAC2; budding yeast POR2, POR1
- voltage-dependent anion channel protein 3 (VDAC3, K15041): human VDAC3
- ferritin, mitochondrial (FTMT, K18495) [EC 1.16.3.1]: human FTMT
- natural resistance-associated macrophage protein 2 (SLC11A2, DMT1, K21398): human SLC11A2
- NADPH oxidase 2 (CYBB, NOX2, K21421) [EC 1.-.-.-]: human CYBB
- glutathione synthase (GSS, K21456) [EC 6.3.2.3]: human GSS; budding yeast GSH2

[Compounds]
- CoA (C00010)
- Acetyl-CoA (C00024)
- L-Glutamate (C00025)
- Hydrogen peroxide (C00027)
- Heme (C00032)
- Glutathione (C00051)
- L-Cysteine (C00097)
- Glutathione disulfide (C00127)
- Isopentenyl diphosphate (C00129)
- Arachidonate (C00219)
- (S)-3-Hydroxy-3-methylglutaryl-CoA (C00356)
- (R)-Mevalonate (C00418)
- L-Cystine (C00491)
- gamma-L-Glutamyl-L-cysteine (C00669)
- Arachidonyl-CoA (C02249)
- alpha-Tocopherol (C02477)
- Ubiquinone-10 (C11378)
- Fe2+ (C14818)
- Fe3+ (C14819)
- (7Z,10Z,13Z,16Z)-Docosatetraenoyl-CoA (C16170)
- Adrenic acid (C16527)
- Hydroxyl radical (C16844)
- Erastin (C21478)
- RSL3 (C21479)
- 1-Octadecanoyl-2-(5Z,8Z,11Z,14Z-eicosatetraenoyl)-sn-glycero-3-phosphoethanolamine (C21480)
- 1-Octadecanoyl-2-(7Z,10Z,13Z,16Z-docosatetraenoyl)-sn-glycero-3-phosphoethanolamine (C21481)
- 1-Octadecanoyl-2-(15S-hydroxy-5Z,8Z,11Z,13E-eicosatetraenoyl)-sn-glycero-3-phosphoethanolamine (C21482)
- 1-Octadecanoyl-2-(15S-hydroperoxy-5Z,8Z,11Z,13E-eicosatetraenoyl)-sn-glycero-3-phosphoethanolamine (C21483)
- 1-Octadecanoyl-sn-glycero-3-phosphoethanolamine (C21484)

[Network elements (human)]
- Fe-TF transport (N01587)
- Fe3+ Ferritin transport (N01588)
- Glutathione biosynthesis (N01589)
- Arachidonate/Adrenic acid metabolism (N01590)
- Fe2+ Ferroportin transport (N01591)

[Related pathways]
- Glutathione metabolism (map00480)
- Terpenoid backbone biosynthesis (map00900)

[Cross-references]
- GO: 0097707

[References]
- Conrad M et al. Regulated necrosis: disease relevance and therapeutic opportunities. Nat Rev Drug Discov 15:348-66 (2016) doi:10.1038/nrd.2015.6
- Yang WS and Stockwell BR. Ferroptosis: Death by Lipid Peroxidation. Trends Cell Biol 26:165-76 (2016) doi:10.1016/j.tcb.2015.10.014
- Kagan VE et al. Oxidized arachidonic and adrenic PEs navigate cells to ferroptosis. Nat Chem Biol 13:81-90 (2017) doi:10.1038/nchembio.2238
- D'Herde K and Krysko DV. Ferroptosis: Oxidized PEs trigger death. Nat Chem Biol 13:4-5 (2017) doi:10.1038/nchembio.2261
- Guiney SJ et al. Ferroptosis and cell death mechanisms in Parkinson's disease. Neurochem Int 104:34-48 (2017) doi:10.1016/j.neuint.2017.01.004
- Bogdan AR et al. Regulators of Iron Homeostasis: New Players in Metabolism, Cell Death, and Disease. Trends Biochem Sci 41:274-86 (2016) doi:10.1016/j.tibs.2015.11.012
- Xie Y et al. Ferroptosis: process and function. Cell Death Differ 23:369-79 (2016) doi:10.1038/cdd.2015.158
- Murphy ME. Ironing out how p53 regulates ferroptosis. Proc Natl Acad Sci U S A 113:12350-12352 (2016) doi:10.1073/pnas.1615159113
- Muckenthaler MU et al. A Red Carpet for Iron Metabolism. Cell 168:344-361 (2017) doi:10.1016/j.cell.2016.12.034
- Yu H et al. Ferroptosis, a new form of cell death, and its relationships with tumourous diseases. J Cell Mol Med 21:648-657 (2017) doi:10.1111/jcmm.13008
- Wang SJ et al. Ferroptosis: A missing puzzle piece in the p53 blueprint? Mol Cell Oncol 3:e1046581 (2016) doi:10.1080/23723556.2015.1046581
- Cao JY and Dixon SJ. Mechanisms of ferroptosis. Cell Mol Life Sci 73:2195-209 (2016) doi:10.1007/s00018-016-2194-1
- Mancias JD et al. Ferritinophagy via NCOA4 is required for erythropoiesis and is regulated by iron dependent HERC2-mediated proteolysis. Elife 4:e10308 (2015) doi:10.7554/eLife.10308
- Wang YQ et al. The Protective Role of Mitochondrial Ferritin on Erastin-Induced Ferroptosis. Front Aging Neurosci 8:308 (2016) doi:10.3389/fnagi.2016.00308
- Kwon MY et al. Heme oxygenase-1 accelerates erastin-induced ferroptotic cell death. Oncotarget 6:24393-403 (2015) doi:10.18632/oncotarget.5162
- Reed JC and Pellecchia M. Ironing out cell death mechanisms. Cell 149:963-5 (2012) doi:10.1016/j.cell.2012.05.009
- PubMed ids linked to this entry: 22632964, 26405158, 26436293, 26653790, 26725301, 26775689, 26794443, 27048822, 27314071, 27791175, 27842066, 27842067, 27860262, 28066232, 28082232, 28129536
